The biosynthesis of sLeX and GDP-Fuc
Metabolic Inhibition of Sialyl-Lewis X Biosynthesis by 5-Thiofucose Remodels the Cell Surface and Impairs Selectin-Mediated Cell Adhesion. Wesley F. Zandberg, et al. J Biol Chem. 2012 Nov 16;287(47):40021-40030. PMC3501042, F1

The biosynthesis of sLeX and GDP-Fuc. A, the last and usually rate-limiting step in sLeX biosynthesis is the transfer of a Fuc residue onto a sialylated type 2 glycan precursor by FUTs. B, GDP-Fuc (X = O), the donor sugar for FUTs, is biosynthesized by cells de novo from GDP-mannose in a process requiring the sequential action of GDP-mannose 4,6-dehydratase (GMD) and GDP-keto-6-deoxymannose 3,5-epimerase (GDE). Alternatively, a salvage pathway converts free cytosolic fucose into GDP-Fuc upon its phorphorylation by fucose kinase (FUK) followed by the reversible condensation of fucose-1-phosphate with GTP by GDP-Fuc pyrophosphorylase (GFPP). The first steps of both pathways are subjected to feedback inhibition by GDP-Fuc. We hypothesize that 5T-Fuc (X = S) will be activated as GDP-5T-Fuc by the fucose salvage pathway and, if it is a poor substrate for FUTs, such as those that make sLeX, it may lead to the feedback inhibition of GDP-Fuc.

Candidate Homo sapiens genes, from OCR of the figure and alias matching: ATP8A2, LARP6, FCSK, WDTC1, ADRA1D, OFCC1, MTG1, HMOX1, FPGT, XS
